# Cytosine deaminase (FCY1, YPR062W, UniProt Q12178); also called Cytosine aminohydrolase

Organism: Saccharomyces cerevisiae S288C
EC: 3.5.4.1
Location: Cytoplasmic
General function: Involved in zinc ion binding
Specific function: Converts cytosine to uracil or 5-methylcytosine to thymine by deaminating carbon number 4

## Reactions
Cytosine + water + hydron => Uracil + Ammonium

## Pathways
Pyrimidine metabolism (PW002469); Arginine and proline metabolism (ec00330); Pyrimidine metabolism (ec00240)

## Metabolites
Ammonia; Uracil; Ammonium; Cytosine; hydron; water

## Gene Ontology
Function: catalytic activity; binding; ion binding; cation binding; metal ion binding; transition metal ion binding; zinc ion binding; hydrolase activity

## References
PMID 9000374, PMID 9169875, PMID 14562106, PMID 12637534, PMID 12906827